DDHD2: innate immunity interactions
Curated in InnateDB. Organism: Homo sapiens.

APP physically associates with DDHD2 (physical association). protein array, PMID 21832049